Organism: Homo sapiens
Source: DisGeNet, disease

Members (2):
IL7R, PTPRC

Category: Severe Combined Immunodeficiency, Autosomal Recessive, T Cell Negative, B Cell Positive, NK Cell Positive